937 (SBML model, repository marinaEM/Hipathia_IFN1_Renin-Angiotensin_analysis)


Species
- CRB3:PALS1:PATJ_space_complex_complex: symbol csa7; levels 0-1; refseq NM_170605; GeneID 10207; Ensembl ENSG00000132849; UniProt Q8NI35 PATJ; hgnc PATJ; hgnc 28881; hgnc 20237; Ensembl ENSG00000130545
- E-PALS1_complex: symbol csa3; levels 0-1; hgnc 18669; GeneID 64398; refseq NM_022474; Ensembl ENSG00000072415; hgnc MPP5; hgnc PALS1; UniProt Q8N3R9 PALS1; UniProt E
- ASIC1_space_trimer:H+:STOML3_complex: symbol csa4; levels 0-1; Ensembl ENSG00000133115; GeneID 161003; hgnc 19420; hgnc STOML3; UniProt Q8TAV4 STOML3; refseq NM_001144033; hgnc ASIC1; Ensembl ENSG00000110881
- histone_complex_nucleus: symbol csa2; levels 0-1; GeneID 8350; UniProt P68431 H3C1; hgnc 4766; refseq NM_003529; hgnc H3C1; Ensembl ENSG00000275714; InterPro IPR002119; hgnc 4794
- ATP1A:ATP1B:FXYDs_complex: symbol csa10; levels 0-1; hgnc 799; UniProt P05023 ATP1A1; Ensembl ENSG00000163399; refseq NM_001160233; hgnc ATP1A1; EC 7.2.2.13; GeneID 476; UniProt P05026 ATP1B1
- P-TEFb_complex: symbol csa8; levels 0-1; EC 2.7.11.23; hgnc 1780; Ensembl ENSG00000136807; EC 2.7.11.22; refseq NM_001261; UniProt P50750 CDK9; hgnc CDK9; GeneID 1025
- histone_complex_nucleus: symbol csa1; levels 0-1; InterPro IPR002119; hgnc H3C15; GeneID 333932; GeneID 126961; hgnc 20505; UniProt Q71DI3 H3C15; Ensembl ENSG00000203852; refseq NM_001005464
- E_nucleus: symbol sa13; levels 0-1; fixed; UniProt E
- TBP: symbol sa17; levels 0-1; Ensembl ENSG00000112592; GeneID 6908; UniProt P20226 TBP; hgnc 11588; hgnc TBP; refseq NM_003194
- PATJ: symbol sa33; levels 0-1; refseq NM_170605; GeneID 10207; Ensembl ENSG00000132849; UniProt Q8NI35 PATJ; hgnc PATJ; hgnc 28881
- BRD4: symbol sa12; levels 0-1; GeneID 23476; hgnc 13575; refseq NM_058243; hgnc BRD4; UniProt O60885 BRD4; Ensembl ENSG00000141867
- H3C1: symbol sa1; levels 0-1; fixed; GeneID 8350; UniProt P68431 H3C1; hgnc 4766; refseq NM_003529; hgnc H3C1; Ensembl ENSG00000275714
- JQ-1_simple_molecule: symbol sa79; levels 0-1; fixed; PubChem 46907787
- BRD2: symbol sa21; levels 0-1; refseq NM_001113182; hgnc 1103; UniProt P25440 BRD2; GeneID 6046; Ensembl ENSG00000204256; hgnc BRD2
- Activity_space_of_space_sodium_space_channels_phenotype: symbol sa73; levels 0-1
- H2BC21: symbol sa7; levels 0-1; fixed; hgnc 4760; hgnc H2BC21; Ensembl ENSG00000184678; refseq NM_003528; UniProt Q16778 H2BC21; GeneID 8349
- E_cell: symbol sa32; levels 0-1; fixed; UniProt E
- CDK9: symbol sa15; levels 0-1; EC 2.7.11.23; hgnc 1780; Ensembl ENSG00000136807; EC 2.7.11.22; refseq NM_001261; UniProt P50750 CDK9; hgnc CDK9; GeneID 1025
- CCNT1: symbol sa11; levels 0-1; hgnc CCNT1; refseq NM_001240; Ensembl ENSG00000129315; hgnc 1599; GeneID 904; UniProt O60563 CCNT1
- MPP5: symbol sa30; levels 0-1; hgnc 18669; GeneID 64398; refseq NM_022474; Ensembl ENSG00000072415; hgnc MPP5; hgnc PALS1; UniProt Q8N3R9 PALS1
- STOML3: symbol sa24; levels 0-1; fixed; Ensembl ENSG00000133115; GeneID 161003; hgnc 19420; hgnc STOML3; UniProt Q8TAV4 STOML3; refseq NM_001144033
- CRB3: symbol sa34; levels 0-1; hgnc 20237; Ensembl ENSG00000130545; GeneID 92359; UniProt Q9BUF7 CRB3; hgnc CRB3; refseq NM_139161
- ASIC1: symbol sa25; levels 0-1; hgnc ASIC1; Ensembl ENSG00000110881; UniProt P78348 ASIC1; GeneID 41; refseq NM_020039; hgnc 100
- Na+_ion: symbol sa67; levels 0-1; CHEBI:29101
- K+_ion: symbol sa66; levels 0-1; CHEBI:29103
- H4C9: symbol sa5; levels 0-1; fixed; hgnc 4793; GeneID 8294; Ensembl ENSG00000276180; hgnc H4C9; refseq NM_003495; UniProt P62805 H4C1; hgnc H4C1; GeneID 121504
- H4C1: symbol sa2; levels 0-1; fixed; Ensembl ENSG00000278637; hgnc 4781; GeneID 8359; UniProt P62805 H4C1; hgnc H4C1; refseq NM_003538; GeneID 121504
- H3C15: symbol sa3; levels 0-1; fixed; hgnc H3C15; GeneID 333932; GeneID 126961; hgnc 20505; UniProt Q71DI3 H3C15; Ensembl ENSG00000203852; refseq NM_001005464
- RNA_space_Polymerase_space_II-dependent_space_Transcription_space__phenotype: symbol sa77; levels 0-1
- Chromatin_space_organization_phenotype: symbol sa78; levels 0-1
- H+_ion: symbol sa26; levels 0-1; fixed; CHEBI:15378
- H4-16: symbol sa8; levels 0-1; fixed; Ensembl ENSG00000197837; hgnc 20510; refseq NM_175054; hgnc H4-16; UniProt P62805 H4C1; hgnc H4C1; GeneID 121504
- H2A: symbol sa6; levels 0-1; fixed; InterPro IPR002119
- Maintenance_space_of_space_tight_space_junction_phenotype: symbol sa74; levels 0-1
- H4C14: symbol sa9; levels 0-1; fixed; hgnc 4794; GeneID 8370; Ensembl ENSG00000270882; UniProt P62805 H4C1; refseq NM_003548; hgnc H4C1; GeneID 121504; hgnc H4C14

Logical rules
- CRB3:PALS1:PATJ_space_complex_complex: level 1 if sa34 = 1 and sa33 = 1 and sa30 = 1; otherwise 0
   inputs: CRB3 (activates), PATJ (activates), MPP5 (activates)
   PMID 20861307
- E-PALS1_complex: level 1 if sa32 = 1 and sa30 = 1; otherwise 0
   inputs: E_cell (activates), MPP5 (activates)
   PMID 20861307
- ASIC1_space_trimer:H+:STOML3_complex: level 1 if sa25 = 1 and sa24 = 1 and sa32 = 0; otherwise 0
   inputs: ASIC1 (activates), STOML3 (activates), E_cell (inhibits)
   PMID 21524776
- histone_complex_nucleus (csa2): level 1 if sa9 = 1 and sa8 = 1 and sa2 = 1 and sa3 = 1 and sa1 = 1 and sa5 = 1 and sa7 = 1 and sa6 = 1; otherwise 0
   inputs: H4C14 (activates), H4-16 (activates), H4C1 (activates), H3C15 (activates), H3C1 (activates), H4C9 (activates), H2BC21 (activates), H2A (activates)
- ATP1A:ATP1B:FXYDs_complex: level 1 if sa32 = 0; otherwise 0
   inputs: E_cell (inhibits)
   PMID 21524776
- P-TEFb_complex: level 1 if sa15 = 1 and sa11 = 1; otherwise 0
   inputs: CDK9 (activates), CCNT1 (activates)
- histone_complex_nucleus (csa1): level 1 if (sa21 = 1 or sa12 = 1) and csa2 = 1; otherwise 0
   inputs: histone_complex_nucleus (csa2) (activates), BRD2 (activates), BRD4 (activates)
- TBP: level 1 if sa17 = 1 and sa21 = 1; otherwise 0
   inputs: TBP (activates), BRD2 (activates)
- PATJ: level 1 if sa33 = 1; otherwise 0
   inputs: PATJ (activates)
   PMID 20861307
- BRD4: level 1 if sa12 = 1 and sa13 = 0; otherwise 0
   inputs: BRD4 (activates), E_nucleus (inhibits)
- BRD2: level 1 if sa21 = 1 and sa79 = 0 and sa13 = 0; otherwise 0
   inputs: BRD2 (activates), JQ-1_simple_molecule (inhibits), E_nucleus (inhibits)
- Activity_space_of_space_sodium_space_channels_phenotype: level 1 if csa10 = 1 or csa4 = 1 or sa24 = 0; otherwise 0
   inputs: ATP1A:ATP1B:FXYDs_complex (activates), ASIC1_space_trimer:H+:STOML3_complex (activates), STOML3 (inhibits)
   PMID 21524776, PMID 21524776, PMID 21524776
- CDK9: level 1 if sa15 = 1 and sa12 = 1; otherwise 0
   inputs: CDK9 (activates), BRD4 (activates)
- CCNT1: level 1 if sa11 = 1 and sa12 = 1; otherwise 0
   inputs: CCNT1 (activates), BRD4 (activates)
- MPP5: level 1 if sa30 = 1; otherwise 0
   inputs: MPP5 (activates)
   PMID 20861307
- CRB3: level 1 if sa34 = 1; otherwise 0
   inputs: CRB3 (activates)
   PMID 20861307
- ASIC1: level 1 if sa26 = 1; otherwise 0
   inputs: H+_ion (activates)
   PMID 21524776
- Na+_ion: level 1 if csa10 = 1; otherwise 0
   inputs: ATP1A:ATP1B:FXYDs_complex (activates)
   PMID 21524776
- K+_ion: level 1 if csa10 = 1; otherwise 0
   inputs: ATP1A:ATP1B:FXYDs_complex (activates)
   PMID 21524776
- RNA_space_Polymerase_space_II-dependent_space_Transcription_space__phenotype: level 1 if csa8 = 1; otherwise 0
   inputs: P-TEFb_complex (activates)
- Chromatin_space_organization_phenotype: level 1 if csa1 = 1; otherwise 0
   inputs: histone_complex_nucleus (csa1) (activates)
   PMID 18406326
- Maintenance_space_of_space_tight_space_junction_phenotype: level 1 if csa3 = 1 or csa7 = 1; otherwise 0
   inputs: E-PALS1_complex (activates), CRB3:PALS1:PATJ_space_complex_complex (activates)
   PMID 20861307, PMID 20861307